MNXR178532: RXN1F-347.c

Reaction: all-trans-phytoene (MNXM1370263) = 99-DI-CIS-ZETA-CAROTENE (MNXM489758)
Not balanced or not checked.

The same reaction in each source database:
- ModelSEED rxn28806 (RXN1F-347.c): Phytoene = 4 H+ + 99-DI-CIS-ZETA-CAROTENE
